Transcription factor: LEF1 (lymphoid enhancer binding factor 1)
Species: Homo sapiens
Database: HTRIdb
Content: experimentally verified transcription factor binding to human genes, grouped by technique and paper

Chromatin Immunoprecipitation, PMID 19340300 (1):
CDKN2A

Chromatin Immunoprecipitation, PMID 20956948 (1):
- MRE11 (MRE11 double strand break repair nuclease)

Chromatin Immunoprecipitation, PMID 21689639 (1):
NANOG
